Reaction catalysed:
- alpha-D-glucosaminyl-[heparan sulfate](n) + 3'-phosphoadenylyl sulfate = 3-sulfo-alpha-D-glucosaminyl-[heparan sulfate](n) + adenosine 3',5'-bisphosphate + H(+)
Rhea reactions: alpha-D-glucosaminyl-[heparan sulfate](n) + 3'-phosphoadenylyl sulfate = 3-sulfo-alpha-D-glucosaminyl-[heparan sulfate](n) + adenosine 3',5'-bisphosphate + H(+) (RHEA:15461)

Swiss-Prot proteins (8 in 3 organisms):
- Homo sapiens (Human): HS3ST1 (O14792), HS3ST5 (Q8IZT8), HS3ST6 (Q96QI5)
- Mus musculus (Mouse): Hs3st1 (O35310), Hs3st5 (Q8BSL4), Hs3st6 (Q5GFD5), Hs3st3a1 (Q8BKN6)
- Rattus norvegicus (Rat): Hs3st1 (Q9ESG5)

This is EC 2.8.2.23, [heparan sulfate]-glucosamine 3-sulfotransferase 1.
Other names: 3'-phosphoadenylyl-sulfate:heparin-glucosamine 3-O-sulfotransferase; 3-OST-1; glucosaminyl 3-O-sulfotransferase; heparan sulfate D-glucosaminyl 3-O-sulfotransferase; heparin-glucosamine 3-O-sulfotransferase
Class: Transferases (EC 2.-.-.-) > Transferring sulfur-containing groups (EC 2.8.-.-) > Sulfotransferases (EC 2.8.2.-)
Comments:
- This enzyme differs from EC 2.8.2.29 and EC 2.8.2.30 by being the most selective for a precursor of the antithrombin-binding site.
- It has a minimal acceptor sequence of: -> GlcNAc6S->GlcA-> GlcN2S*+-6S->IdoA2S->GlcN2S->.
- It can also modify other precursor sequences within heparan sulfate but this action does not create functional antithrombin-binding sites.
- These precursors are variants of the consensus sequence: -> Glc(N2S>NAc)+-6S->GlcA->GlcN2S*+-6S->GlcA>IdoA+-2S-> Glc(N2S/NAc)+-6S->.
- If the heparan sulfate substrate lacks 2-O-sulfation of GlcA residues, then enzyme specificity is expanded to modify selected glucosamine residues preceded by IdoA as well as GlcA.
